Increased, muscular waves in foot leads to Increased, locomotion
Key event relationship 641, AOP-Wiki
Upstream event: Increased, muscular waves in foot
Downstream event: Increased, locomotion

Part of:
- 5-hydroxytryptamine transporter (5-HTT; SERT) inhibition leading to population decline (AOP 97)